MNXR97346: Linoleate desaturase (18:3(9Z,12Z,15Z)/18:1(11Z))

Reaction: 2 NADH + Diacylglyceryl-N,N,N-trimethylhomoserine (18:2(9Z,12Z)/18:1(11Z)) + O2 = Diacylglyceryl-N,N,N-trimethylhomoserine (18:3(9Z,12Z,15Z)/18:1(11Z)) + 2 NAD(+) + 2 H2O
Not balanced or not checked.
Compounds:
- NADH (MNXM10; chebi:57945), C21H27N7O14P2, charge -2, SMILES NC(=O)C1=CN([C@@H]2O[C@H](COP(=O)([O-])OP(=O)([O-])OC[C@H]3O[C@@H](N4C=NC5=C4N=CN=C5N)[C@H](O)[C@@H]3O)[C@@H](O)[C@H]2O)C=CC1
- Diacylglyceryl-N,N,N-trimethylhomoserine (18:2(9Z,12Z)/18:1(11Z)) (MNXM146553; biggM:dgts1829Z12Z18111Z)
- O2 (MNXM735438; chebi:15379), O2, charge 0, SMILES O=O
- Diacylglyceryl-N,N,N-trimethylhomoserine (18:3(9Z,12Z,15Z)/18:1(11Z)) (MNXM147084; biggM:dgts1839Z12Z15Z18111Z)
- NAD(+) (MNXM8; chebi:57540), C21H26N7O14P2, charge -1, SMILES NC(=O)C1=CC=C[N+]([C@@H]2O[C@H](COP(=O)([O-])OP(=O)([O-])OC[C@H]3O[C@@H](N4C=NC5=C4N=CN=C5N)[C@H](O)[C@@H]3O)[C@@H](O)[C@H]2O)=C1
- H2O (WATER; mnx:WATER), H2O, charge 0, SMILES [H]O[H]

The same reaction in each source database:
- BiGG DGTSDS1839Z12Z15Z18111Z (Linoleate desaturase (18:3(9Z,12Z,15Z)/18:1(11Z))): 2 H2O H2O + 2 Nicotinamide adenine dinucleotide + Diacylglyceryl-N,N,N-trimethylhomoserine (18:3(9Z,12Z,15Z)/18:1(11Z)) = 2 Nicotinamide adenine dinucleotide - reduced + O2 O2 + Diacylglyceryl-N,N,N-trimethylhomoserine (18:2(9Z,12Z)/18:1(11Z))
- ModelSEED rxn34949 (linoleate desaturase (18:3(9Z,12Z,15Z)/18:1(11Z)); R_DGTSDS1839Z12Z15Z18111Z): 2 NADH + O2 + 2 H+ + diacylglyceryl-N,N,N-trimethylhomoserine (18:2(9Z,12Z)/18:1(11Z)) = 2 H2O + 2 NAD + diacylglyceryl-N,N,N-trimethylhomoserine (18:3(9Z,12Z,15Z)/18:1(11Z))
